Organism: Homo sapiens
Source: TRRUST v2
Content: regulatory links found by sentence-based text mining and checked by hand

Activated targets (1):
- DNMT3A (DNA methyltransferase 3 alpha): PMID 22733537

Transcription factor: MDM2 (MDM2 proto-oncogene)
